DROSHA: innate immunity interactions
Curated in InnateDB. Organism: Homo sapiens.

- BMI1 interacts with DROSHA (physical association). coimmunoprecipitation, epithelial cell, prostate gland, PMID 24457600; affinity chromatography technology, PMID 24457600
- Complex of 7 interactors (physical association). confocal microscopy, epithelial cell, carcinoma cell line, PMID 24120475; coimmunoprecipitation, epithelial cell, carcinoma cell, PMID 24120475
- TNFRSF10B interacts with DROSHA (physical association). coimmunoprecipitation, epithelial cell, carcinoma cell line, PMID 24120475